Sulfamethoxazole
Rattus norvegicus, Comparative Toxicogenomics Database, MeSH D013420

Sulfamethoxazole results in decreased expression of mRNA:
- Acan, Col2a1, Sox9 (PMID 26107568)

Interactions in context:
- [SOD2 co-treated with CYP3A4] affects the susceptibility to Sulfamethoxazole (PMID 19501153)

Effects on cell and tissue processes:
- Sulfamethoxazole results in increased detection of oxidative stress, in Liver (PMID 24486436)
